Reduction, Neuronal synaptic inhibition
Key event 669, AOP-Wiki

Level of organisation: Cellular
Cell type: neuron
Component: process chemical synaptic transmission (GO:0007268), action decreased
Upstream events: Reduction, Ionotropic GABA receptor chloride channel conductance
Downstream events: Generation, Amplified excitatory postsynaptic potential (EPSP)
Taxa (evidence): rat (high), guinea pig (high), human (high), Japanese quail (high)
Life stages: Adult (high)
Sex: Unspecific (high)

Part of:
- Binding to the picrotoxin site of ionotropic GABA receptors leading to epileptic seizures in adult brain (AOP 10, as key event)

How it works:
A reduction in GABA-mediated inhibition of neuronal synaptic signaling is reflected as decreased frequency and amplitude of iGABAR-mediated spontaneous inhibitory postsynaptic currents (sIPSCs) or abolishment of GABA-induced firing action (Newland and Cull-Candy 1992).

How it is measured or detected:
Juarez et al. (2013) used primary cultured neurons obtained from the guinea-pig small intestine to detect picrotoxin concentration-dependent (and reversible) inhibition of GABA-induced membrane currents. Williams et al. (2011) used whole-cell in vitro recordings in the rat basolateral amygdala (BLA) to detect the reduced frequency and amplitude of GABAA receptor mediated spontaneous inhibitory postsynaptic currents (sIPSCs) and the amplitude of GABA-evoked postsynaptic currents, both of which were induced by RDX.

Taxonomic applicability:
See Juarez et al. (2013) for supporting evidence for Guinea pig. For rat, whole-cell in vitro recordings in the rat basolateral amygdala (BLA) showed that RDX reduces the frequency and amplitude of GABAA receptor mediated sIPSCs and the amplitude of GABA-evoked postsynaptic currents, whereas in extracellular field recordings from the BLA, RDX induced prolonged, seizure-like neuronal discharges (Williams et al, 2011).

References:
Newland C F, Cull-Candy S G. On the mechanism of action of picrotoxin on GABA receptor channels in dissociated sympathetic neurones of the rat. J Physiol 1992; 447: 191–213.
Juarez E H, Ochoa-Cortes F, Miranda-Morales M, Espinosa-Luna R, Montano L M, Barajas-Lopez C. Selectivity of antagonists for the Cys-loop native receptors for ACh, 5-HT and GABA in guinea-pig myenteric neurons. Auton Autacoid Pharmacol 2013; 34(1-2):1-8.
Williams L R, Aroniadou-Anderjaska V, Qashu F, Finne H, Pidoplichko V, Bannon D I et al. RDX binds to the GABA(A) receptor-convulsant site and blocks GABA(A) receptor-mediated currents in the amygdala: a mechanism for RDX-induced seizures. Environ Health Perspect 2011; 119(3):357-363.